MNXR196318: reaction in the MetaNetX namespace

Reaction: 2-oxoglutaryl-CoA(5-) = 5-hydroxy-2-furoyl-CoA + H2O
Mass and charge balanced.

The same reaction in each source database:
- ModelSEED rxn40083: H2O + S-(5-Hydroxy-2-furoyl)-CoA = 2-oxoglutaryl-CoA
